Caption: Endoglin signaling. When TGF-β binds to its type-II receptor in the absence of endoglin, the type-I receptor ALK-5 is recruited and transphosphorylated. This subsequently leads to phosphorylation of Smad2/3, which then forms a complex with Smad4, translocates to the nucleus and regulates target genes involved in vessel maturation. The presence of endoglin on the cell membrane inhibits this signaling pathway (left panel). In the presence of endoglin, binding of BMP-9 or TGF-β to the type-II receptor results in recruitment and transphosphorylation of ALK-1, which phosphorylates Smad1/5/8, resulting in regulation of angiogenic target genes (right panel). Endoglin can be cleaved from the cell membrane by MMP-14, creating a soluble form of the receptor which may function as a ligand trap.
Paper: Endoglin Targeting: Lessons Learned and Questions That Remain. Yingmiao Liu, et al. Int J Mol Sci. 2021 Jan;22(1):147. PMC7795616, F1
Pathway figure: Endoglin signaling
